Ldlr, low density lipoprotein receptor (Rattus norvegicus)
==========================================================

Lipid-related gene in the LIPID MAPS Proteome Database (LMP013190). Gene ID 300438. UniProt P35952.

Synonyms: LDLRA;
Map Location: 8q13
Function: Binds LDL, the major cholesterol-carrying lipoprotein of plasma, and transports it into cells by endocytosis. In order to be internalized, the receptor-ligand complexes must first cluster into clathrin-coated pits.
Ptm: Ubiquitinated by MYLIP leading to degradation
Similarity: Belongs to the LDLR family
Similarity: Contains 3 EGF-like domains. {ECO:0000255 PROSITE- ProRule:PRU00076}.
Similarity: Contains 6 LDL-receptor class B repeats
Similarity: Contains 7 LDL-receptor class A domains
Subcellular Location: Cell membrane; Single-pass type I membrane protein. Endomembrane system; Single-pass type I membrane protein. Membrane, clathrin-coated pit ; Single-pass type I membrane protein {ECO:0000250}. Golgi apparatus . Early endosome {ECO:0000250}. Late endosome . Cell surface {ECO:0000250}. Lysosome . Note=Found distributed from the plasma membrane to intracellular compartments. Localizes to the Golgi apparatus, early and late endosomes/lysosomes and cell surface in the presence of PCSK9 (By similarity)
Subunit: Interacts with LDLRAP1, ARRB1, SNX17. Interacts (via NPXY motif) with DAB2 (via PID domain); the interaction is impaired by tyrosine phosphorylation of the NPXY motif. Interacts with the full length immature form of PCSK9 (via C-terminus) (By similarity)
KEGG pathways: Bile secretion; Endocytosis; Hepatitis C; Ovarian steroidogenesis; Toxoplasmosis
GO function: calcium ion binding (IEA); low-density lipoprotein receptor activity (IMP)
GO process: aging (IEP); cholesterol metabolic process (IEA); endocytosis (IMP); lipid transport (IEA); receptor-mediated endocytosis (IMP); response to estradiol (IEP); response to estrogen (IEP); response to glucagon (IEP); response to hormone (IEP); response to hypoxia (IEP)
GO component: caveola (IDA); cell surface (ISS); coated pit (IEA); early endosome (ISS); Golgi apparatus (ISS); integral component of membrane (IEA); late endosome (ISS); low-density lipoprotein particle (IEA); lysosome (ISS); plasma membrane (IDA); recycling endosome membrane (IDA)
Domains: Complement Clr-like EGF domain; EGF-like calcium-binding domain; EGF-like calcium-binding, conserved site; EGF-like, conserved site; EGF-type aspartate/asparagine hydroxylation site; Epidermal growth factor-like domain; Insulin-like growth factor binding protein, N-terminal; LDLR class B repeat; Low-density lipoprotein (LDL) receptor class A repeat; Low-density lipoprotein (LDL) receptor class A, conserved site; Six-bladed beta-propeller, TolB-like